Organism: Vibrio shilonii AK1
Source: RegPrecise 3
Regulator type: Transcription factor
Regulation mode: repressor (activator)
Size: 67 genes in 37 operons
Method: comparative genomics reconstruction; positions are relative to the first gene's start codon

Regulated operons:
Operon COG0778
  Site: GATTGAGAACAGTTCTCACTT at -87 (score 5.1)
  COG0778 (VSAK1_03499): Nitroreductase
Operon VV20793-VV20794
  Site: AAATGATAATTACTTGCATTC at -73 (score 5.1)
  VV20793 (VSAK1_17632): Conserved hypothetical protein
  VV20794 (VSAK1_17627): ABC transporter, ATP-binding protein
Operon COG3315
  Site: AAATGACATTAGTTATCATTT at -2 (score 5.5)
  COG3315 (VSAK1_13246): O-Methyltransferase involved in polyketide biosynthesis
Operon VC0426
  Site: GATTGATTTTAATTCTCATTA at -70 (score 4.9)
  VC0426 (VSAK1_10253): Predicted membrane protein
Operon COG2132
  Site: AATTGAGAATCATTATCTAAT at -44 (score 4.8)
  COG2132 (VSAK1_24319): Multicopper oxidase
Operon nrfA
  Site: AAATGATAATTAATATCATCA at -241 (score 5.7)
  nrfA (VSAK1_05600): Formate-dependent nitrite reductase, periplasmic cytochrome c552 subunit
Operon PF10952
  Sites: AAATGATAATCGTTATCGAAT at -148 (score 5); AAATGATAATCAATATCATCT at -55 (score 5.7)
  PF10952 (VSAK1_20819): Protein of unknown function (DUF2753)
Operon hutA
  Site: AAATAATAATACATATCATTT at -84 (score 5.5)
  hutA (VSAK1_23799): TonB-dependent heme and hemoglobin receptor HutA ; TonB-dependent hemin , ferrichrome receptor
Operon PF11449
  Sites: CATTGAGAATTATTCTCATAT at -63 (score 5.1); TAATGATAATAATTCTCATTT at -37 (score 6.3)
  PF11449 (VSAK1_04382): Predicted manganese transporter, 11 TMS
Operon VCA1041
  Site: TAATGATATTGAGAGTCATTT at -98 (score 4.4)
  VCA1041 (VSAK1_17622): Phosphomannomutase
Operon feoA-feoB-feoC
  Site: TAATGTTAATATTTCTCATTA at -45 (score 5.2)
  feoA (VSAK1_09003): Ferrous iron transport protein A
  feoB (VSAK1_09008): Ferrous iron transport protein B
  feoC (VSAK1_09013): Ferrous iron transport protein C
Operon hutW-huvX-hutZ
  Site: AAATAAGATCAATTATCAATT at -107 (score 5.6)
  hutW (VSAK1_22234): Radical SAM family protein HutW, similar to coproporphyrinogen III oxidase, oxygen-independent, associated with heme uptake
  huvX (VSAK1_22239): Putative heme iron utilization protein
  hutZ (VSAK1_22244): Pyridoxamine 5'-phosphate oxidase-related putative heme iron utilization protein # hutZ
Operon PF11932-exbB1-exbB2-exbD2-tonB-VC1543
  Site: AAATGATAACTCATATCAATA at -225 (score 5.3)
  PF11932 (VSAK1_26760): hypothetical protein
  exbB1 (VSAK1_26755): Biopolymer transport protein ExbB-related protein
  exbB2 (VSAK1_26750): TonB system transport protein ExbB2
  exbD2 (VSAK1_26745): TonB system transport protein ExbD2
  tonB (VSAK1_26740): Periplasmic protein TonB
  VC1543 (VSAK1_26735): TPR domain protein, putative component of TonB system
Operon VV20793
  Sites: AAATGATATTTATTTGCAATT at -40 (score 5.5); AATTGATTCTAATTTGCATTT at -23 (score 4.6)
  VV20793 (VSAK1_06125): Conserved hypothetical protein
Operon VSAK1_16967
  Site: TATTAATAATAAAACTTATTA at -42 (score 4.8)
  VSAK1_16967: outer membrane protein OmpU
Operon COG2910
  Sites: TAGTGTAAATTATTATCATTA at -24 (score 5.1); AAATTATTATCATTATCAATG at -18 (score 4.6)
  COG2910 (VSAK1_01252): Putative NADH-flavin reductase
Operon fepA
  Site: TATTGATAACTATTATCAAAA at -69 (score 5.2)
  fepA (VSAK1_22009): TonB-dependent ferric achromobactin receptor
Operon fepB-fepD
  Sites: TAATAGTATTGATAACCATTA at -76 (score 4.4); TATTGATAACCATTATTGTTT at -70 (score 5.3)
  fepB (VSAK1_22029): ABC-type Fe3+-siderophores transport systems, periplasmic component
  fepD (VSAK1_22024): ABC-type Fe3+-siderophore transport system, permease component
Operon VSAK1_26775-VSAK1_26770-VSAK1_26765
  Sites: AAATGAAAGTAATTATCAATA at -52 (score 5.5); AAGTAATTATCAATAACATTT at -46 (score 4.4)
  VSAK1_26775: ferrichrome-iron receptor
  VSAK1_26770: ferrichrome-iron receptor
  VSAK1_26765: hypothetical protein
Operon VC0074
  Site: AACTAAGAATCATTCCTGTTT at -47 (score 4.5)
  VC0074 (VSAK1_12905): conserved hypothetical protein
Operon VV1_2646-pqiA-pqiB
  Site: TAATAGGAACTATTCTCAAAA at -23 (score 4.6)
  VV1_2646 (VSAK1_05315): ABC-type multidrug transport system, ATPase and permease component
  pqiA (VSAK1_05320): Paraquat-inducible protein A
  pqiB (VSAK1_05325): Paraquat-inducible protein B
Operon vctP-vctD-vctB-vctC
  Sites: AAATGATATTGATTCCCATTT at -79 (score 5.6); AAGTGATAATGATTCTGTTTA at -52 (score 4.7)
  vctP (VSAK1_21214): iron(III) ABC transporter, periplasmic iron-compound-binding protein
  vctD (VSAK1_21219): Iron(III) ABC transporter, permease protein
  vctB (VSAK1_21224): Iron(III) ABC transporter, permease protein
  vctC (VSAK1_21229): Iron(III) ABC transporter, ATP-binding protein
Operon tonB-hmu-tonB-hmu-exbB-hmu-exbD-hmu-hmuT-hmuU-hmuV
  Site: AATTGATAATTGATCTTATTT at -78 (score 5.6)
  tonB-hmu (VSAK1_22229): Periplasmic protein TonB involved in hemin uptake
  tonB-hmu (VSAK1_22224): Periplasmic protein TonB involved in hemin uptake
  exbB-hmu (VSAK1_22219): TonB system transport protein ExbB involved in hemin uptake
  exbD-hmu (VSAK1_22214): TonB system transport protein ExbD involved in hemin uptake
  hmuT (VSAK1_22209): Hemin ABC transporter, periplasmic hemin-binding protein
  hmuU (VSAK1_22204): Hemin ABC transporter, permease component
  hmuV (VSAK1_22199): Hemin ABC transporter, ATP-binding subunit
Operon ppaC
  Sites: AAATGAGAATTATTATCATTA at -192 (score 6.3); ATATGAGAATAATTCTCAATG at -166 (score 5.1)
  ppaC (VSAK1_04387): Manganese-dependent inorganic pyrophosphatase (EC 3.6.1.1)
Operon iutA
  Site: AAATAGTAATAATTATCATTT at -112 (score 5.9)
  iutA (VSAK1_20974): Aerobactin siderophore receptor IutA,TonB-dependent
Operon VSAK1_14737-VCA0575
  Sites: AGATGAAAATAATTGCCACTA at -108 (score 4.6); AAATGATAGTAATTCGTATTT at -77 (score 5.4)
  VSAK1_14737: TonB-dependent hemin , ferrichrome receptor
  VCA0575 (VSAK1_14742): Transcriptional regulator, LysR family
Operon nrfB-nfrC-nrfD
  Sites: TGATGATATTAATTATCATTT at -274 (score 5.7); AAATAAGAATTGATTACATTT at -125 (score 4.9)
  nrfB (VSAK1_05595): Cytochrome c-type protein NrfB precursor
  nfrC (VSAK1_05590): Putative nitrite reductase, Fe-S protein (NrfC)
  nrfD (VSAK1_05585): Putative nitrate reductase, formate dependent (NrfD)
Operon viuB
  Site: AAATGAAAACAATAATCATTA at -31 (score 5.4)
  viuB (VSAK1_05955): Siderophore-interacting protein ViuB
Operon VIBHAR_06920
  Site: AAATGAAAACAATAATCATTA at -31 (score 5.4)
  VIBHAR_06920 (VSAK1_05955): Siderophore-interacting protein ViuB
Operon VSAK1_03314
  Site: AAATGATAATAGTTTGCATTT at -102 (score 5.8)
  VSAK1_03314: putative transcriptional regulator, AraC/XylS family protein
Operon mntH
  Site: AGATGCGATTGATTATCATTT at -67 (score 5.4)
  mntH (VSAK1_15507): Manganese transport protein MntH
Operon irpA
  Site: AAATGATAATAATTCGCACTA at -55 (score 5.7)
  irpA (VSAK1_04580): Iron-regulated protein A precursor
Operon VSAK1_18252
  Sites: TAATGATAATGATTATCATTT at -78 (score 6.3); TAATGATTATCATTTTAATCT at -72 (score 4.5)
  VSAK1_18252: TonB-dependent heme receptor
Operon COG4771
  Site: AAATGCAAACTATTATCATTT at -39 (score 5.8)
  COG4771 (VSAK1_03309): Outer membrane receptor for ferrienterochelin, TonB-dependent
Operon frdA-frdB-frdC-frdD
  Site: AAATCATAATTAAACTCATTA at -256 (score 4.9)
  frdA (VSAK1_11298): fumarate reductase, flavoprotein subunit
  frdB (VSAK1_11293): fumarate reductase, iron-sulfur protein
  frdC (VSAK1_11288): fumarate reductase, 15 kDa hydrophobic protein
  frdD (VSAK1_11283): fumarate reductase, 13 kDa hydrophobic protein
Operon VSAK1_18187
  Site: TAATGACAATAGTTATCATTA at -64 (score 5.6)
  VSAK1_18187: TonB-dependent receptor
Operon VSAK1_04950
  Site: AAATGATAATAAATAGCATTA at -108 (score 5.8)
  VSAK1_04950: TonB-dependent siderophore receptor

Regulon: Fur regulon
Biological process: Iron homeostasis
Effector: Iron ion, (Fe2+)
Regulator family: FUR
Regulator locus tag: VSAK1_10628
Regulog: Fur - Vibrionales
